Acetylcysteine (part 10 of 10)
Rattus norvegicus, Comparative Toxicogenomics Database, MeSH D000111

- Acetylcysteine inhibits the reaction [sodium arsenite affects positive regulation of reactive oxygen species biosynthetic process], in Mesencephalon, Cell Line (PMID 15849723)
- Acetylcysteine inhibits the reaction [sodium arsenite results in increased positive regulation of reactive oxygen species biosynthetic process], in Erythrocytes (PMID 20946910)
- Acetylcysteine inhibits the reaction [tetrachlorobenzoquinone results in increased positive regulation of reactive oxygen species biosynthetic process], in PC12 Cells (PMID 27484784)
- Acetylcysteine inhibits the reaction [triptolide results in increased positive regulation of reactive oxygen species biosynthetic process], in Myoblasts, Cardiac, Cell Line (PMID 25169008)
- Acetylcysteine results in decreased positive regulation of reactive oxygen species biosynthetic process, in Aorta, Tunica Media (PMID 14656924)
- Acetylcysteine results in decreased positive regulation of renal phosphate excretion, in Urine (PMID 23183129)
- Acetylcysteine inhibits the reaction [Estradiol results in increased positive regulation of superoxide anion generation], in Spermatogonia, Spermatocytes, Spermatids, Cells, Cultured (PMID 15545282)
- Acetylcysteine inhibits the reaction [Isoxazoles results in increased positive regulation of superoxide anion generation], in Muscle Fibers, Skeletal, Cell Line, Mitochondria (PMID 28942197)
- Acetylcysteine inhibits the reaction [manganese chloride results in increased positive regulation of superoxide anion generation], in Hair Cells, Auditory (PMID 28778520)
- Acetylcysteine inhibits the reaction [Dimethoate results in decreased positive regulation of superoxide dismutase activity], in Testis (PMID 26769589)
- Acetylcysteine inhibits the reaction [tributyltin results in increased positive regulation of superoxide dismutase activity], in Cerebral Cortex (PMID 26079211)
- Acetylcysteine inhibits the reaction [Dimethoate results in decreased positive regulation of testosterone secretion], in Plasma (PMID 26769589)
- Acetylcysteine inhibits the reaction [Norepinephrine results in increased positive regulation of translation], in Aorta, Tunica Media (PMID 14656924)
- Acetylcysteine inhibits the reaction [Norepinephrine results in increased positive regulation of translation], in Aorta, Adventitia (PMID 14656924)
- [Acetylcysteine co-treated with Atorvastatin] inhibits the reaction [[sodium arsenite results in increased abundance of 4-hydroxy-2-nonenal] which results in increased protein alkylation], in Erythrocytes (PMID 20946910)
- Acetylcysteine inhibits the reaction [[sodium arsenite results in increased abundance of 4-hydroxy-2-nonenal] which results in increased protein alkylation], in Erythrocytes (PMID 20946910)
- Acetylcysteine inhibits the reaction [Lipopolysaccharides results in increased protein lipidation involved in autophagosome assembly], in Liver, Cell Line (PMID 39031462)
- Acetylcysteine promotes the reaction [[Sodium Fluoride results in increased protein localization to nucleus] which affects the localization of NFE2L2 protein], in Testis, Cell Nucleus (PMID 30633982)
- Acetylcysteine results in increased protein localization to nucleus, in Testis, Cell Nucleus (PMID 30633982)
- [Acetylcysteine results in increased protein localization to nucleus] which affects the localization of NFE2L2 protein, in Testis, Cell Nucleus (PMID 30633982)
- Sodium Fluoride promotes the reaction [[Acetylcysteine results in increased protein localization to nucleus] which affects the localization of NFE2L2 protein], in Testis, Cell Nucleus (PMID 30633982)
- Acetylcysteine inhibits the reaction [amitraz results in increased protein oxidation], in Embryo, Mammalian, Hippocampus, Neurons, Cells, Cultured (PMID 31029719)
- Acetylcysteine inhibits the reaction [U 40481 results in increased protein oxidation], in Embryo, Mammalian, Hippocampus, Neurons, Cells, Cultured (PMID 31029719)
- Acetylcysteine inhibits the reaction [Cadmium Chloride results in increased protein ubiquitination], in Kidney Tubules, Proximal, Cell Line (PMID 10506578)
- Acetylcysteine inhibits the reaction [4-nonylphenol results in increased reactive oxygen species biosynthetic process], in Sertoli Cells, Cells, Cultured (PMID 26804764)
- Acetylcysteine inhibits the reaction [7-ketocholesterol results in increased reactive oxygen species biosynthetic process], in PC12 Cells (PMID 25845326)
- Acetylcysteine inhibits the reaction [Air Pollutants results in increased reactive oxygen species biosynthetic process], in Lung (PMID 28389379)
- Acetylcysteine inhibits the reaction [Arsenic Trioxide results in increased reactive oxygen species biosynthetic process], in Brain, Cell Line, Tumor (PMID 29610575)
- Acetylcysteine inhibits the reaction [Atorvastatin results in increased reactive oxygen species biosynthetic process], in Myocytes, Cardiac, Cell Line (PMID 21775390)
- Acetylcysteine inhibits the reaction [Atorvastatin results in increased reactive oxygen species biosynthetic process], in Muscle Fibers, Skeletal, Cell Line (PMID 21775390)
- Acetylcysteine inhibits the reaction [bisphenol A results in increased reactive oxygen species biosynthetic process], in Sertoli Cells (PMID 27189055)
- Acetylcysteine inhibits the reaction [Ethanol results in increased reactive oxygen species biosynthetic process], in Liver, Cell Line (PMID 29704510)
- Acetylcysteine inhibits the reaction [[Maneb co-treated with Paraquat] results in increased reactive oxygen species biosynthetic process], in Embryo, Mammalian, Neural Stem Cells, Cells, Cultured (PMID 29859004)
- Acetylcysteine inhibits the reaction [manganese chloride results in increased reactive oxygen species biosynthetic process], in PC12 Cells (PMID 29222055)
- Acetylcysteine inhibits the reaction [nickel sulfate results in increased reactive oxygen species biosynthetic process], in Leydig Cells, Cells, Cultured (PMID 28296042, 29567110)
- Acetylcysteine inhibits the reaction [Palmitic Acid results in increased reactive oxygen species biosynthetic process], in Myocytes, Cardiac, Cell Line (PMID 30259999)
- Acetylcysteine inhibits the reaction [Paraquat results in increased reactive oxygen species biosynthetic process], in Embryo, Mammalian, Neural Stem Cells, Cells, Cultured (PMID 29859004)
- Acetylcysteine inhibits the reaction [raiser results in increased reactive oxygen species biosynthetic process], in Testis, Sertoli Cells, Cells, Cultured (PMID 29248592)
- Acetylcysteine inhibits the reaction [sodium bisulfite results in increased reactive oxygen species biosynthetic process], in Myocytes, Cardiac, Cells, Cultured (PMID 26980303)
- Acetylcysteine inhibits the reaction [Triclosan results in increased reactive oxygen species biosynthetic process], in PC12 Cells, Intracellular Space (PMID 31381933)
- Acetylcysteine affects the reaction [[methylmercuric chloride affects reactive oxygen species metabolic process] which affects the abundance of Reactive Oxygen Species], in Cerebellum, Astrocytes, Cells, Cultured, Intracellular Space (PMID 36813253)
- Acetylcysteine inhibits the reaction [[2,4-Dichlorophenoxyacetic Acid results in increased reactive oxygen species metabolic process] which results in increased abundance of Reactive Oxygen Species], in Insulin-Secreting Cells, Cell Line, Tumor, Intracellular Space (PMID 39921193)
- Acetylcysteine inhibits the reaction [4-hydroxy-2-nonenal results in increased reactive oxygen species metabolic process], in PC12 Cells (PMID 24291486)
- Acetylcysteine inhibits the reaction [[aristolochic acid I affects reactive oxygen species metabolic process] which results in increased abundance of Reactive Oxygen Species], in Kidney Tubules, Proximal, Cell Line (PMID 36863539)
- Acetylcysteine inhibits the reaction [[bisphenol A affects reactive oxygen species metabolic process] which results in increased abundance of Reactive Oxygen Species], in Kidney, Mitochondria (PMID 30641872)
- Acetylcysteine inhibits the reaction [[bisphenol A affects reactive oxygen species metabolic process] which results in increased abundance of Reactive Oxygen Species], in Liver, Mitochondria (PMID 30641872)
- Acetylcysteine inhibits the reaction [bisphenol A results in increased reactive oxygen species metabolic process], in Pancreas, Cell Line, Transformed (PMID 25344109)
- Acetylcysteine inhibits the reaction [bisphenol A results in increased reactive oxygen species metabolic process], in Spermatozoa (PMID 20815788)
- Acetylcysteine inhibits the reaction [[bisphenol A results in increased reactive oxygen species metabolic process] which results in increased abundance of Reactive Oxygen Species], in Insulin-Secreting Cells, Cell Line, Tumor (PMID 35563431)
- Acetylcysteine inhibits the reaction [[Bupivacaine affects reactive oxygen species metabolic process] which results in increased abundance of Reactive Oxygen Species], in Myoblasts, Cardiac, Cell Line, Intracellular Space (PMID 35135371)
- Acetylcysteine inhibits the reaction [[Cadmium Chloride affects reactive oxygen species metabolic process] which results in increased abundance of Reactive Oxygen Species], in Kidney (PMID 36493885)
- Acetylcysteine inhibits the reaction [[[Cadmium Chloride results in increased abundance of Cadmium] which affects reactive oxygen species metabolic process] which results in increased abundance of Reactive Oxygen Species], in PC12 Cells (PMID 34767868)
- Acetylcysteine inhibits the reaction [Cadmium Chloride results in increased reactive oxygen species metabolic process], in Pancreas, Epithelial Cells, Cell Line (PMID 23405080)
- Acetylcysteine inhibits the reaction [Cadmium results in increased reactive oxygen species metabolic process], in Liver, Fibroblasts, Cell Line (PMID 23577223)
- Acetylcysteine inhibits the reaction [[Chlorpyrifos affects reactive oxygen species metabolic process] which results in increased abundance of Reactive Oxygen Species], in Fetus, Mesencephalon, Dopaminergic Neurons, Cell Line, Transformed (PMID 29859868)
- Acetylcysteine inhibits the reaction [cobaltous chloride results in increased reactive oxygen species metabolic process], in PC12 Cells (PMID 25428606)
- Acetylcysteine inhibits the reaction [Dexamethasone results in increased reactive oxygen species metabolic process], in Osteoblasts, Cells, Cultured (PMID 24239970)
- Acetylcysteine inhibits the reaction [Diethylstilbestrol results in increased reactive oxygen species metabolic process], in Spermatozoa (PMID 20815788)
- Acetylcysteine inhibits the reaction [Glucose results in increased reactive oxygen species metabolic process], in Kidney, Mesangial Cells, Cell Line (PMID 23159718)
- Acetylcysteine inhibits the reaction [[Glyphosate affects reactive oxygen species metabolic process] which results in increased abundance of Reactive Oxygen Species], in Sertoli Cells, Cells, Cultured (PMID 34906888)
- Acetylcysteine inhibits the reaction [[Hydrogen Peroxide affects reactive oxygen species metabolic process] which results in increased abundance of Reactive Oxygen Species], in PC12 Cells, Intracellular Space (PMID 30104959)
- Acetylcysteine inhibits the reaction [Hydrogen Peroxide results in increased reactive oxygen species metabolic process], in Myocytes, Cardiac (PMID 24844443)
- Acetylcysteine inhibits the reaction [[Isoproterenol affects reactive oxygen species metabolic process] which results in increased abundance of Reactive Oxygen Species], in Myocytes, Cardiac, Cell Line (PMID 32924446)
- Acetylcysteine inhibits the reaction [[lipopolysaccharide, E coli O55-B5 affects reactive oxygen species metabolic process] which results in increased abundance of Reactive Oxygen Species], in Brain, Neuroglia, Cell Line, Transformed (PMID 30529211)
- Acetylcysteine inhibits the reaction [[Lipopolysaccharides results in increased reactive oxygen species metabolic process] which results in increased abundance of Reactive Oxygen Species], in Liver, Cell Line, Lysosomes (PMID 39031462)
- Acetylcysteine inhibits the reaction [Paraquat promotes the reaction [Zinc Sulfate results in increased reactive oxygen species metabolic process]], in Neutrophils (PMID 25724285)
- Acetylcysteine inhibits the reaction [Paraquat results in increased reactive oxygen species metabolic process], in Neutrophils (PMID 25724285)
- Acetylcysteine inhibits the reaction [[yttrium chloride affects reactive oxygen species metabolic process] which results in increased abundance of Reactive Oxygen Species], in Embryo, Mammalian, Myocytes, Cardiac, Cell Line, Intracellular Space (PMID 35088107)
- Acetylcysteine inhibits the reaction [Zinc Sulfate promotes the reaction [Paraquat results in increased reactive oxygen species metabolic process]], in Neutrophils (PMID 25724285)
- Acetylcysteine inhibits the reaction [Zinc Sulfate results in increased reactive oxygen species metabolic process], in Neutrophils (PMID 25724285)
- Acetylcysteine promotes the reaction [caryophyllene inhibits the reaction [[lipopolysaccharide, E coli O55-B5 affects reactive oxygen species metabolic process] which results in increased abundance of Reactive Oxygen Species]], in Brain, Neuroglia, Cell Line, Transformed (PMID 30529211)
- Acetylcysteine promotes the reaction [EUK-134 inhibits the reaction [Paraquat promotes the reaction [Zinc Sulfate results in increased reactive oxygen species metabolic process]]], in Neutrophils (PMID 25724285)
- Acetylcysteine promotes the reaction [EUK-134 inhibits the reaction [Paraquat results in increased reactive oxygen species metabolic process]], in Neutrophils (PMID 25724285)
- Acetylcysteine promotes the reaction [EUK-134 inhibits the reaction [Zinc Sulfate promotes the reaction [Paraquat results in increased reactive oxygen species metabolic process]]], in Neutrophils (PMID 25724285)
- Acetylcysteine promotes the reaction [EUK-134 inhibits the reaction [Zinc Sulfate results in increased reactive oxygen species metabolic process]], in Neutrophils (PMID 25724285)
- Acetylcysteine results in increased reactive oxygen species metabolic process, in Myocytes, Cardiac, Cell Line (PMID 35285579)
- [Acetylcysteine results in increased reactive oxygen species metabolic process] which results in decreased abundance of Reactive Oxygen Species, in Myocytes, Cardiac, Cell Line (PMID 35285579)
- EUK-134 promotes the reaction [Acetylcysteine inhibits the reaction [Paraquat promotes the reaction [Zinc Sulfate results in increased reactive oxygen species metabolic process]]], in Neutrophils (PMID 25724285)
- EUK-134 promotes the reaction [Acetylcysteine inhibits the reaction [Paraquat results in increased reactive oxygen species metabolic process]], in Neutrophils (PMID 25724285)
- EUK-134 promotes the reaction [Acetylcysteine inhibits the reaction [Zinc Sulfate promotes the reaction [Paraquat results in increased reactive oxygen species metabolic process]]], in Neutrophils (PMID 25724285)
- EUK-134 promotes the reaction [Acetylcysteine inhibits the reaction [Zinc Sulfate results in increased reactive oxygen species metabolic process]], in Neutrophils (PMID 25724285)
- Acetylcysteine inhibits the reaction [Fructose results in increased regulation of blood pressure], in Cardiovascular System (PMID 15680273)
- Acetylcysteine inhibits the reaction [Methoxamine promotes the reaction [Fructose results in increased regulation of blood pressure]], in Cardiovascular System (PMID 15680273)
- Acetylcysteine inhibits the reaction [POMC results in increased regulation of blood pressure], in Cardiovascular System (PMID 16546835)
- Acetylcysteine inhibits the reaction [Particulate Matter affects regulation of heart rate], in Cardiovascular System (PMID 16005153)
- Acetylcysteine inhibits the reaction [2,4-Dichlorophenoxyacetic Acid affects regulation of mitochondrial membrane potential], in Insulin-Secreting Cells, Cell Line, Tumor, Mitochondria (PMID 39921193)
- Acetylcysteine inhibits the reaction [7-ketocholesterol affects regulation of mitochondrial membrane potential], in PC12 Cells (PMID 25845326)
- Acetylcysteine inhibits the reaction [[Aflatoxin B1 co-treated with fumonisin B1] affects regulation of mitochondrial membrane potential], in Liver, Cell Line, Transformed (PMID 28181396)
- Acetylcysteine inhibits the reaction [bisphenol A affects regulation of mitochondrial membrane potential], in Kidney, Mitochondria (PMID 30641872)
- Acetylcysteine inhibits the reaction [bisphenol A affects regulation of mitochondrial membrane potential], in Liver, Mitochondria (PMID 30641872)
- Acetylcysteine inhibits the reaction [bornyl caffeate affects regulation of mitochondrial membrane potential], in PC12 Cells (PMID 24907532)
- Acetylcysteine inhibits the reaction [Bupivacaine affects regulation of mitochondrial membrane potential], in Myoblasts, Cardiac, Cell Line, Mitochondria (PMID 35135371)
- Acetylcysteine inhibits the reaction [deoxynivalenol affects regulation of mitochondrial membrane potential], in Pituitary Gland, Cell Line, Tumor, Mitochondria (PMID 34673182)
- Acetylcysteine inhibits the reaction [Hydrogen Peroxide affects regulation of mitochondrial membrane potential], in PC12 Cells, Mitochondria (PMID 30104959)
- Acetylcysteine inhibits the reaction [Zinc results in decreased regulation of mitochondrial membrane potential], in Astrocytes, Cells, Cultured (PMID 11880902)
- [Acetylcysteine co-treated with Atorvastatin] inhibits the reaction [sodium arsenite results in decreased regulation of plasma membrane sterol distribution], in Erythrocytes (PMID 20946910)
- [Acetylcysteine co-treated with Atorvastatin] inhibits the reaction [[sodium arsenite results in decreased regulation of plasma membrane sterol distribution] which results in increased abundance of Cholesterol], in Erythrocytes (PMID 20946910)
- Acetylcysteine inhibits the reaction [25-hydroxycholesterol results in increased release of cytochrome c from mitochondria], in PC12 Cells (PMID 25845326)
- Acetylcysteine inhibits the reaction [7-ketocholesterol results in increased release of cytochrome c from mitochondria], in PC12 Cells (PMID 25845326)
- Acetylcysteine inhibits the reaction [bisphenol A results in increased release of cytochrome c from mitochondria], in Sertoli Cells (PMID 27189055)
- Acetylcysteine inhibits the reaction [Cadmium Chloride results in increased release of cytochrome c from mitochondria], in Pancreas, Epithelial Cells, Cell Line (PMID 23405080)
- Acetylcysteine inhibits the reaction [Dietary Fats results in increased response to oxidative stress], in Hepatocytes (PMID 17876880)
- Acetylcysteine inhibits the reaction [Dietary Sucrose results in increased response to oxidative stress] (PMID 16814277)
- Acetylcysteine inhibits the reaction [Dietary Sucrose results in increased response to oxidative stress], in Heart (PMID 18996201)
- Acetylcysteine inhibits the reaction [Dimethylnitrosamine results in increased response to oxidative stress], in Liver (PMID 21114986)
- Acetylcysteine inhibits the reaction [Doxorubicin results in increased response to oxidative stress], in Myocytes, Cardiac, Cells, Cultured (PMID 12628736)
- Acetylcysteine inhibits the reaction [Doxorubicin results in increased response to oxidative stress], in Liver (PMID 21104935)
- Acetylcysteine inhibits the reaction [[Doxorubicin results in increased response to oxidative stress] which results in decreased abundance of Ascorbic Acid], in Liver (PMID 21104935)
- Acetylcysteine inhibits the reaction [[Doxorubicin results in increased response to oxidative stress] which results in decreased abundance of Vitamin E], in Liver (PMID 21104935)
- Acetylcysteine inhibits the reaction [Ethanol results in increased response to oxidative stress], in Liver (PMID 12508366)
- Acetylcysteine inhibits the reaction [Glucose results in increased response to oxidative stress], in Mesangial Cells, Cells, Cultured (PMID 18791325)
- Acetylcysteine inhibits the reaction [Nicotine results in increased response to oxidative stress], in Lung (PMID 18068289)
- Acetylcysteine inhibits the reaction [Nicotine results in increased response to oxidative stress], in Liver (PMID 18068289)
- Acetylcysteine inhibits the reaction [Nicotine results in increased response to oxidative stress], in Blood (PMID 18068289)
- Acetylcysteine inhibits the reaction [Oxalates results in increased response to oxidative stress], in Kidney (PMID 18423961)
- Acetylcysteine inhibits the reaction [Particulate Matter results in increased response to oxidative stress], in Lung (PMID 16307977)
- Acetylcysteine inhibits the reaction [sodium arsenite results in increased response to oxidative stress], in Liver (PMID 16959597)
- Acetylcysteine inhibits the reaction [Streptozocin results in increased response to oxidative stress] (PMID 17270171)
- Acetylcysteine inhibits the reaction [Streptozocin results in increased response to oxidative stress], in Sciatic Nerve (PMID 19840221)
- Acetylcysteine promotes the reaction [Zinc Sulfate promotes the reaction [sodium arsenite results in increased response to oxidative stress]], in Liver (PMID 16959597)
- Acetylcysteine results in decreased response to oxidative stress, in Brain (PMID 19264484)
- Acetylcysteine results in decreased response to oxidative stress, in Diaphragm (PMID 21242791)
- [Propofol co-treated with Acetylcysteine] results in decreased response to oxidative stress, in Intestines (PMID 18797686)
- Zinc Sulfate promotes the reaction [Acetylcysteine promotes the reaction [sodium arsenite results in increased response to oxidative stress]], in Liver (PMID 16959597)
- Acetylcysteine inhibits the reaction [Fenitrothion results in increased serotonin metabolic process], in Brain (PMID 31173782)
- Acetylcysteine inhibits the reaction [[Fenitrothion results in increased serotonin metabolic process] which results in increased abundance of Serotonin], in Brain (PMID 31173782)
- Acetylcysteine inhibits the reaction [nonylphenol results in decreased spermatid development], in Epididymis (PMID 27832966)
- Acetylcysteine inhibits the reaction [Monocrotophos results in decreased succinate dehydrogenase (ubiquinone) activity], in Liver, Mitochondria (PMID 35403558)
- Acetylcysteine inhibits the reaction [[Hydrogen Peroxide affects superoxide anion generation] which results in increased abundance of Superoxides], in PC12 Cells, Mitochondria (PMID 30104959)
- Acetylcysteine inhibits the reaction [Acetaminophen results in decreased superoxide dismutase activity], in Plasma (PMID 20804811)
- Acetylcysteine inhibits the reaction [Acetaminophen results in decreased superoxide dismutase activity], in Liver (PMID 20804811)
- Acetylcysteine inhibits the reaction [Acetaminophen results in decreased superoxide dismutase activity], in Kidney (PMID 20804811)
- Acetylcysteine inhibits the reaction [Acetaminophen results in decreased superoxide dismutase activity], in Lung (PMID 20804811)
- Acetylcysteine inhibits the reaction [Acetaminophen results in decreased superoxide dismutase activity], in Brain (PMID 20804811)
- Acetylcysteine inhibits the reaction [Acetaminophen results in decreased superoxide dismutase activity], in Heart (PMID 20804811)
- Acetylcysteine inhibits the reaction [Acetaminophen results in decreased superoxide dismutase activity], in Testis (PMID 20804811)
- Acetylcysteine inhibits the reaction [bisphenol A results in decreased superoxide dismutase activity], in Kidney (PMID 30641872)
- Acetylcysteine inhibits the reaction [bisphenol A results in decreased superoxide dismutase activity], in Liver (PMID 30641872)
- Acetylcysteine inhibits the reaction [Cyclosporine results in decreased superoxide dismutase activity], in Liver (PMID 17461432)
- Acetylcysteine inhibits the reaction [Mercuric Chloride results in decreased superoxide dismutase activity], in Kidney (PMID 22416658, 24485406)
- Acetylcysteine inhibits the reaction [Mercuric Chloride results in decreased superoxide dismutase activity], in Liver (PMID 24485406)
- Acetylcysteine inhibits the reaction [Paraquat promotes the reaction [Zinc Sulfate results in increased superoxide dismutase activity]], in Neutrophils (PMID 25724285)
- Acetylcysteine inhibits the reaction [Paraquat results in increased superoxide dismutase activity], in Neutrophils (PMID 25724285)
- Acetylcysteine inhibits the reaction [[sodium arsenite results in increased abundance of Arsenic] which results in decreased superoxide dismutase activity], in Uterus (PMID 32402895)
- Acetylcysteine inhibits the reaction [[sodium arsenite results in increased abundance of Arsenic] which results in decreased superoxide dismutase activity], in Ovary (PMID 32402895)
- Acetylcysteine inhibits the reaction [Zinc Sulfate promotes the reaction [Paraquat results in increased superoxide dismutase activity]], in Neutrophils (PMID 25724285)
- Acetylcysteine inhibits the reaction [Zinc Sulfate results in increased superoxide dismutase activity], in Neutrophils (PMID 25724285)
- Acetylcysteine promotes the reaction [EUK-134 inhibits the reaction [Paraquat promotes the reaction [Zinc Sulfate results in increased superoxide dismutase activity]]], in Neutrophils (PMID 25724285)
- Acetylcysteine promotes the reaction [EUK-134 inhibits the reaction [Paraquat results in increased superoxide dismutase activity]], in Neutrophils (PMID 25724285)
- Acetylcysteine promotes the reaction [EUK-134 inhibits the reaction [Zinc Sulfate promotes the reaction [Paraquat results in increased superoxide dismutase activity]]], in Neutrophils (PMID 25724285)
- Acetylcysteine promotes the reaction [EUK-134 inhibits the reaction [Zinc Sulfate results in increased superoxide dismutase activity]], in Neutrophils (PMID 25724285)
- EUK-134 promotes the reaction [Acetylcysteine inhibits the reaction [Paraquat promotes the reaction [Zinc Sulfate results in increased superoxide dismutase activity]]], in Neutrophils (PMID 25724285)
- EUK-134 promotes the reaction [Acetylcysteine inhibits the reaction [Paraquat results in increased superoxide dismutase activity]], in Neutrophils (PMID 25724285)
- EUK-134 promotes the reaction [Acetylcysteine inhibits the reaction [Zinc Sulfate promotes the reaction [Paraquat results in increased superoxide dismutase activity]]], in Neutrophils (PMID 25724285)
- EUK-134 promotes the reaction [Acetylcysteine inhibits the reaction [Zinc Sulfate results in increased superoxide dismutase activity]], in Neutrophils (PMID 25724285)
- Selenium promotes the reaction [Acetylcysteine inhibits the reaction [Mercuric Chloride results in decreased superoxide dismutase activity]], in Kidney (PMID 24485406)
- Selenium promotes the reaction [Acetylcysteine inhibits the reaction [Mercuric Chloride results in decreased superoxide dismutase activity]], in Liver (PMID 24485406)
- Acetylcysteine inhibits the reaction [[CGA protein co-treated with nickel sulfate] results in decreased testosterone biosynthetic process], in Leydig Cells, Cells, Cultured (PMID 29567110)
- Acetylcysteine inhibits the reaction [Sodium Fluoride results in decreased testosterone biosynthetic process], in Testis (PMID 30633982)
- Acetylcysteine inhibits the reaction [nonylphenol results in decreased testosterone secretion], in Serum (PMID 27832966)
- Acetylcysteine inhibits the reaction [Fenitrothion results in decreased tissue homeostasis], in Tissues (PMID 31173782)
- Acetylcysteine inhibits the reaction [Mercuric Chloride results in increased triglyceride biosynthetic process], in Liver (PMID 24485406)
- Acetylcysteine promotes the reaction [Selenium inhibits the reaction [Mercuric Chloride results in increased triglyceride biosynthetic process]], in Liver (PMID 24485406)
- Selenium promotes the reaction [Acetylcysteine inhibits the reaction [Mercuric Chloride results in increased triglyceride biosynthetic process]], in Liver (PMID 24485406)
- Acetylcysteine inhibits the reaction [Fenitrothion results in decreased urate metabolic process], in Serum (PMID 30639957)
- Acetylcysteine inhibits the reaction [[Fenitrothion results in decreased urate metabolic process] which results in increased abundance of Urea], in Serum (PMID 30639957)
- Acetylcysteine inhibits the reaction [[Lithium Carbonate results in increased abundance of Lithium] which results in increased vacuole organization], in Myocardium (PMID 31928237)
- Acetylcysteine inhibits the reaction [Phenylephrine results in increased vasoconstriction], in Femoral Artery (PMID 17321519)
- Acetylcysteine results in increased xenobiotic metabolic process, in Microsomes, Liver (PMID 29667811)
- [Acetylcysteine results in increased xenobiotic metabolic process] which results in increased metabolism of physcione, in Microsomes, Liver (PMID 29667811)
